Organism: Gibberella zeae (strain ATCC MYA-4620 / CBS 123657 / FGSC 9075 / NRRL 31084 / PH-1) (Wheat head blight fungus) (Fusarium graminearum)

Member: Cytochrome P450 monooxygenase FGM1, gene FGM1, UniProt I1S2J5, EC 1.-.-.-
  Cofactors: heme
  Function: Cytochrome P450 monooxygenase; part of the Fg3_54/C64 gene cluster that mediates the biosynthesis of the octapeptide fusaoctaxin A, a virulence factor that is required for cell-to-cell invasiveness of plant host (PubMed:30804501). The 2 nonribosomal peptide synthetases NRPS9 and NRPS5 form an assembly line which likely utilizes GABA as a starter unit (loaded on the unique module M1 of NRPS9) and sequentially incorporates seven extender units composed of the residues L-Ala, L-allo-Ile, L-Ser, L-Val, L-Ser, L-Leu and L-Leu, respectively (PubMed:30804501, PubMed:31100892). During the process, each of the residues that are tethered on modules M3-M7 of NRPS5 containing an E domain can undergo an epimerization reaction to produce a D-configuration before the transpeptidation reaction occurs (PubMed:30804501, PubMed:31100892). The elongation of the peptidyl chain might be terminated by module M8-mediated L-Leu incorporation, followed by R domain-catalyzed 4 electron reduction to release the resulting octapeptide from the assembly line as an alcohol (PubMed:30804501, PubMed:31100892). Fusaoctaxin A is cleaved by the cluster specific ABC transporter FGM5 to the pentapeptide fusapentaxin A and the tripeptide fusatrixin A (PubMed:31100892). The other enzymes from the cluster, FGM1, FGM2, FGM3 and FGM9 seem not to be involved in the biosynthesis of fusaoctaxin A and their functions have still to be determined (Probable).
Member: ABC transporter FGM5, gene FGM5, UniProt I1S2J9
  Location: Cell membrane; Multi-pass membrane protein
  Function: ABC transporter; part of the Fg3_54/C64 gene cluster that mediates the biosynthesis of the octapeptide fusaoctaxin A, a virulence factor that is required for cell-to-cell invasiveness of plant host (PubMed:30804501). The 2 nonribosomal peptide synthetases NRPS9 and NRPS5 form an assembly line which likely utilizes GABA as a starter unit (loaded on the unique module M1 of NRPS9) and sequentially incorporates seven extender units composed of the residues L-Ala, L-allo-Ile, L-Ser, L-Val, L-Ser, L-Leu and L-Leu, respectively (PubMed:30804501, PubMed:31100892). During the process, each of the residues that are tethered on modules M3-M7 of NRPS5 containing an E domain can undergo an epimerization reaction to produce a D-configuration before the transpeptidation reaction occurs (PubMed:30804501, PubMed:31100892). The elongation of the peptidyl chain might be terminated by module M8-mediated L-Leu incorporation, followed by R domain-catalyzed 4 electron reduction to release the resulting octapeptide from the assembly line as an alcohol (PubMed:30804501, PubMed:31100892). Fusaoctaxin A is cleaved by the cluster specific ABC transporter FGM5 to the pentapeptide fusapentaxin A and the tripeptide fusatrixin A (PubMed:31100892). The other enzymes from the cluster, FGM1, FGM2, FGM3 and FGM9 seem not to be involved in the biosynthesis of fusaoctaxin A and their functions have still to be determined (Probable).
  Evidence for the pathway: experimental (PMID:31100892)
Member: Short chain dehydrogenase FGM9, gene FGM9, UniProt I1S2J3, EC 1.1.1.-
  Function: Short chain dehydrogenase; part of the Fg3_54/C64 gene cluster that mediates the biosynthesis of the octapeptide fusaoctaxin A, a virulence factor that is required for cell-to-cell invasiveness of plant host (PubMed:30804501). The 2 nonribosomal peptide synthetases NRPS9 and NRPS5 form an assembly line which likely utilizes GABA as a starter unit (loaded on the unique module M1 of NRPS9) and sequentially incorporates seven extender units composed of the residues L-Ala, L-allo-Ile, L-Ser, L-Val, L-Ser, L-Leu and L-Leu, respectively (PubMed:30804501, PubMed:31100892). During the process, each of the residues that are tethered on modules M3-M7 of NRPS5 containing an E domain can undergo an epimerization reaction to produce a D-configuration before the transpeptidation reaction occurs (PubMed:30804501, PubMed:31100892). The elongation of the peptidyl chain might be terminated by module M8-mediated L-Leu incorporation, followed by R domain-catalyzed 4 electron reduction to release the resulting octapeptide from the assembly line as an alcohol (PubMed:30804501, PubMed:31100892). Fusaoctaxin A is cleaved by the cluster specific ABC transporter FGM5 to the pentapeptide fusapentaxin A and the tripeptide fusatrixin A (PubMed:31100892). The other enzymes from the cluster, FGM1, FGM2, FGM3 and FGM9 seem not to be involved in the biosynthesis of fusaoctaxin A and their functions have still to be determined (Probable).
Member: Highly reducing polyketide synthase 2, gene FGR1, UniProt I1RLA7, EC 2.3.1.-
  Cofactors: pantetheine 4'-phosphate
  Function: Highly reducing polyketide synthase; part of the gene cluster that mediates the biosynthesis of the tetraketides fugralins such as linear fugralin A and cyclic fugralin B, volatile compounds that play a role in the asexual reproductive cycle but are not involved in pathogenicity (PubMed:38025899). One of the key features of fugralins is the presence of a double methyl group, which is only rarely encountered in fungal secondary metabolites. As the fugralins cluster does not contain an independent methyltransferase, the PKS FGR1 is probably responsible for adding two methyl groups to the same carbon atom (Probable). Fugralin B is similar to fugralin A except for a cyclization between the carboxylic acid C-8 and the alcohol on C-4 resulting in a six membered lactone ring, probably catalyzed by the cyclase FGR4 (Probable). The exact role of the individual cluster genes remains unknown and further work is needed to unravel the biosynthetic pathway (Probable).
  Evidence for the pathway: experimental (PMID:38025899)
Member: Fugralins biosynthesis cluster protein 2, gene FGR2, UniProt I1RLA6
  Location: Membrane; Multi-pass membrane protein
  Function: Part of the gene cluster that mediates the biosynthesis of the tetraketides fugralins such as linear fugralin A and cyclic fugralin B, volatile compounds that play a role in the asexual reproductive cycle but are not involved in pathogenicity (PubMed:38025899). One of the key features of fugralins is the presence of a double methyl group, which is only rarely encountered in fungal secondary metabolites. As the fugralins cluster does not contain an independent methyltransferase, the PKS FGR1 is probably responsible for adding two methyl groups to the same carbon atom (Probable). Fugralin B is similar to fugralin A except for a cyclization between the carboxylic acid C-8 and the alcohol on C-4 resulting in a six membered lactone ring, probably catalyzed by the cyclase FGR4 (Probable). The exact role of the individual cluster genes remains unknown and further work is needed to unravel the biosynthetic pathway (Probable).
  Evidence for the pathway: curator inference (PMID:38025899)
Member: Acetyltransferase FGR3, gene FGR3, UniProt I1RLA5, EC 2.3.1.-
  Function: Acetyltransferase; part of the gene cluster that mediates the biosynthesis of the tetraketides fugralins such as linear fugralin A and cyclic fugralin B, volatile compounds that play a role in the asexual reproductive cycle but are not involved in pathogenicity (PubMed:38025899). One of the key features of fugralins is the presence of a double methyl group, which is only rarely encountered in fungal secondary metabolites. As the fugralins cluster does not contain an independent methyltransferase, the PKS FGR1 is probably responsible for adding two methyl groups to the same carbon atom (Probable). Fugralin B is similar to fugralin A except for a cyclization between the carboxylic acid C-8 and the alcohol on C-4 resulting in a six membered lactone ring, probably catalyzed by the cyclase FGR4 (Probable). The exact role of the individual cluster genes remains unknown and further work is needed to unravel the biosynthetic pathway (Probable).
  Evidence for the pathway: curator inference (PMID:38025899)
Member: Probable cyclase FGR4, gene FGR4, UniProt I1S6W0, EC 4.2.1.-
  Function: Probable cyclase; part of the gene cluster that mediates the biosynthesis of the tetraketides fugralins such as linear fugralin A and cyclic fugralin B, volatile compounds that play a role in the asexual reproductive cycle but are not involved in pathogenicity (PubMed:38025899). Fugralin B is similar to fugralin A except for a cyclization between the carboxylic acid C-8 and the alcohol on C-4 resulting in a six membered lactone ring, probably catalyzed by the cyclase FGR4 (Probable). One of the key features of fugralins is the presence of a double methyl group, which is only rarely encountered in fungal secondary metabolites. As the fugralins cluster does not contain an independent methyltransferase, the PKS FGR1 is probably responsible for adding two methyl groups to the same carbon atom (Probable). The exact role of the individual cluster genes remains unknown and further work is needed to unravel the biosynthetic pathway (Probable).
  Evidence for the pathway: curator inference (PMID:38025899)
Member: Aminotransferase FGSG_17085, gene FGRAMPH1_01T09365, UniProt A0A098DDI1, EC 2.6.-.-
  Cofactors: pyridoxal 5'-phosphate
  Function: Aminotransferase; part of the gene cluster that mediates the biosynthesis of the lipopeptide fusaristatin A (PubMed:25412204). Fusaristatin A consists of a polyketide chain linked to three amino acid residues glutamine (Gln), dehydroalanine (dehydro-Ala), and beta-aminoisobutyric acid (PubMed:25412204). The biosynthesis starts with formation of a linear polyketide chain by the highly reducing polyketide synthase PKS6 (PubMed:25412204). The gene cluster does not contain an acyl-CoA ligase or an acyl-transferase, and it is therefore predicted that the polyketide is transferred directly to the nonribosomal peptide synthetase NRPS7 (Probable). Modules 1-3 from NRPS7 incorporate dehydro-Ala, Gln, and beta-aminoisobutyric acid in the compound, which is released by cyclization (PubMed:25412204). The beta-aminoisobutyric acid units are most likely not freely available to the NRPS, but can be synthesized from thymine, which requires a dehydrogenase, a monooxygenase, and an aminotransferase. The fusaristatin A cluster contains a cytochrome P450 monooxygenase (FGSG_08207) and an aminotransferase (FGSG_17085), which theoretically can perform two of the enzymatic steps (Probable). The enzymes may however also be involved in biosynthesis of dehydroalanine or modification of the polyketide (Probable). The dehydro-Ala residue can be a result of cyclization, where serine is dehydrated (Probable). The last gene of the cluster encodes a protein with an A/B barrel domain found in variable enzymes, which hampers functional prediction (Probable).
  Evidence for the pathway: curator inference (PMID:25412204)
Member: Fusaristatin A biosynthesis cluster protein FGSG_08206, gene FGRAMPH1_01T09367, UniProt I1RVD6
  Function: Part of the gene cluster that mediates the biosynthesis of the lipopeptide fusaristatin A (PubMed:25412204). Fusaristatin A consists of a polyketide chain linked to three amino acid residues glutamine (Gln), dehydroalanine (dehydro-Ala), and beta-aminoisobutyric acid (PubMed:25412204). The biosynthesis starts with formation of a linear polyketide chain by the highly reducing polyketide synthase PKS6 (PubMed:25412204). The gene cluster does not contain an acyl-CoA ligase or an acyl-transferase, and it is therefore predicted that the polyketide is transferred directly to the nonribosomal peptide synthetase NRPS7 (Probable). Modules 1-3 from NRPS7 incorporate dehydro-Ala, Gln, and beta-aminoisobutyric acid in the compound, which is released by cyclization (PubMed:25412204). The beta-aminoisobutyric acid units are most likely not freely available to the NRPS, but can be synthesized from thymine, which requires a dehydrogenase, a monooxygenase, and an aminotransferase. The fusaristatin A cluster contains a cytochrome P450 monooxygenase (FGSG_08207) and an aminotransferase (FGSG_17085), which theoretically can perform two of the enzymatic steps (Probable). The enzymes may however also be involved in biosynthesis of dehydroalanine or modification of the polyketide (Probable). The dehydro-Ala residue can be a result of cyclization, where serine is dehydrated (Probable). The last gene of the cluster encodes a protein with an A/B barrel domain found in variable enzymes, which hampers functional prediction (Probable).
  Evidence for the pathway: curator inference (PMID:25412204)
Member: Cytochrome P450 monooxygenase FGSG_08207, gene FGRAMPH1_01T09369, UniProt A0A098DDI4, EC 1.-.-.-
  Cofactors: heme
  Location: Membrane; Single-pass membrane protein
  Function: Cytochrome P450 monooxygenase; part of the gene cluster that mediates the biosynthesis of the lipopeptide fusaristatin A (PubMed:25412204). Fusaristatin A consists of a polyketide chain linked to three amino acid residues glutamine (Gln), dehydroalanine (dehydro-Ala), and beta-aminoisobutyric acid (PubMed:25412204). The biosynthesis starts with formation of a linear polyketide chain by the highly reducing polyketide synthase PKS6 (PubMed:25412204). The gene cluster does not contain an acyl-CoA ligase or an acyl-transferase, and it is therefore predicted that the polyketide is transferred directly to the nonribosomal peptide synthetase NRPS7 (Probable). Modules 1-3 from NRPS7 incorporate dehydro-Ala, Gln, and beta-aminoisobutyric acid in the compound, which is released by cyclization (PubMed:25412204). The beta-aminoisobutyric acid units are most likely not freely available to the NRPS, but can be synthesized from thymine, which requires a dehydrogenase, a monooxygenase, and an aminotransferase. The fusaristatin A cluster contains a cytochrome P450 monooxygenase (FGSG_08207) and an aminotransferase (FGSG_17085), which theoretically can perform two of the enzymatic steps (Probable). The enzymes may however also be involved in biosynthesis of dehydroalanine or modification of the polyketide (Probable). The dehydro-Ala residue can be a result of cyclization, where serine is dehydrated (Probable). The last gene of the cluster encodes a protein with an A/B barrel domain found in variable enzymes, which hampers functional prediction (Probable).
  Evidence for the pathway: curator inference (PMID:25412204)
Member: Fusarielin synthase FSL1, gene FSL1, UniProt I1S166, EC 2.3.1.-
  Cofactors: pantetheine 4'-phosphate
  Function: Reducing polyketide synthase; part of the gene cluster that mediates the biosynthesis of fusarielins F, G and H, decaketide compounds with 5 methylations and a decaline core that act as mycoestrogens as they stimulate growth of MCF-7 breast cancer cells (PubMed:22252016, PubMed:27983606). The initial compound in the pathway is produced by the reducing polyketide synthase FSL1. FSL1 lacks an active enoyl reductase (ER) domain and biosynthesis of fusarielins relies on the trans-acting enoyl reductase FSL5, before it is released through hydrolysis catalyzed by the thioesterase FSL2 (PubMed:22252016, PubMed:27983606). Fusarielins F, G, and H have a C11=C12 cis double bond and is fully reduced between C10 and C11 and between C12 and C13. FSL3 can be involved in the formation of the C11=C12 cis double bond by moving a hypothetical C10=C11 or C12=C13 trans double bond to form prefusarielin (PubMed:27983606). Prefusarielin is oxygenated at C15 and C16 by the cytochrome P450 monooxygenase FSL4, resulting in fusarielin F, which subsequently is epoxidized into fusarielin G by the same enzyme (PubMed:27983606). The final step in the pathway is a reduction of the carboxylic acid moiety to yield fusarielin H via a still undetermined mechanism (PubMed:27983606).
  Evidence for the pathway: experimental (PMID:22252016, PMID:27983606)
Member: Thioesterase FSL2, gene FSL2, UniProt I1S165, EC 3.1.2.-
  Function: Thioesterase; part of the gene cluster that mediates the biosynthesis of fusarielins F, G and H, decaketide compounds with 5 methylations and a decaline core that act as mycoestrogens as they stimulate growth of MCF-7 breast cancer cells (PubMed:22252016, PubMed:27983606). The initial compound in the pathway is produced by the reducing polyketide synthase FSL1. FSL1 lacks an active enoyl reductase (ER) domain and biosynthesis of fusarielins relies on the trans-acting enoyl reductase FSL5, before it is released through hydrolysis catalyzed by the thioesterase FSL2 (PubMed:22252016, PubMed:27983606). Fusarielins F, G, and H have a C11=C12 cis double bond and is fully reduced between C10 and C11 and between C12 and C13. FSL3 can be involved in the formation of the C11=C12 cis double bond by moving a hypothetical C10=C11 or C12=C13 trans double bond to form prefusarielin (PubMed:27983606). Prefusarielin is oxygenated at C15 and C16 by the cytochrome P450 monooxygenase FSL4, resulting in fusarielin F, which subsequently is epoxidized into fusarielin G by the same enzyme (PubMed:27983606). The final step in the pathway is a reduction of the carboxylic acid moiety to yield fusarielin H via a still undetermined mechanism (PubMed:27983606).
  Evidence for the pathway: experimental (PMID:27983606)
Member: Epimerase FSL3, gene FSL3, UniProt A0A0E0RXA9, EC 5.1.-.-
  Function: Epimerase; part of the gene cluster that mediates the biosynthesis of fusarielins F, G and H, decaketide compounds with 5 methylations and a decaline core that act as mycoestrogens as they stimulate growth of MCF-7 breast cancer cells (PubMed:22252016, PubMed:27983606). The initial compound in the pathway is produced by the reducing polyketide synthase FSL1. FSL1 lacks an active enoyl reductase (ER) domain and biosynthesis of fusarielins relies on the trans-acting enoyl reductase FSL5, before it is released through hydrolysis catalyzed by the thioesterase FSL2 (PubMed:22252016, PubMed:27983606). Fusarielins F, G, and H have a C11=C12 cis double bond and is fully reduced between C10 and C11 and between C12 and C13. FSL3 can be involved in the formation of the C11=C12 cis double bond by moving a hypothetical C10=C11 or C12=C13 trans double bond to form prefusarielin (PubMed:27983606). Prefusarielin is oxygenated at C15 and C16 by the cytochrome P450 monooxygenase FSL4, resulting in fusarielin F, which subsequently is epoxidized into fusarielin G by the same enzyme (PubMed:27983606). The final step in the pathway is a reduction of the carboxylic acid moiety to yield fusarielin H via a still undetermined mechanism (PubMed:27983606).
  Evidence for the pathway: experimental (PMID:27983606)
Member: Cytochrome P450 monooxygenase FSL4, gene FSL4, UniProt I1S163, EC 1.-.-.-
  Cofactors: heme
  Location: Membrane; Multi-pass membrane protein
  Function: Cytochrome P450 monooxygenase; part of the gene cluster that mediates the biosynthesis of fusarielins F, G and H, decaketide compounds with 5 methylations and a decaline core that act as mycoestrogens as they stimulate growth of MCF-7 breast cancer cells (PubMed:22252016, PubMed:27983606). The initial compound in the pathway is produced by the reducing polyketide synthase FSL1. FSL1 lacks an active enoyl reductase (ER) domain and biosynthesis of fusarielins relies on the trans-acting enoyl reductase FSL5, before it is released through hydrolysis catalyzed by the thioesterase FSL2 (PubMed:22252016, PubMed:27983606). Fusarielins F, G, and H have a C11=C12 cis double bond and is fully reduced between C10 and C11 and between C12 and C13. FSL3 can be involved in the formation of the C11=C12 cis double bond by moving a hypothetical C10=C11 or C12=C13 trans double bond to form prefusarielin (PubMed:27983606). Prefusarielin is oxygenated at C15 and C16 by FSL4, resulting in fusarielin F, which subsequently is epoxidized into fusarielin G by the same enzyme (PubMed:27983606). The final step in the pathway is a reduction of the carboxylic acid moiety to yield fusarielin H via a still undetermined mechanism (PubMed:27983606).
  Evidence for the pathway: experimental (PMID:27983606)
Member: Trans-enoyl reductase FSL5, gene FSL5, UniProt A0A0E0RXA7, EC 1.-.-.-
  Function: Trans-enoyl reductase; part of the gene cluster that mediates the biosynthesis of fusarielins F, G and H, decaketide compounds with 5 methylations and a decaline core that act as mycoestrogens as they stimulate growth of MCF-7 breast cancer cells (PubMed:22252016, PubMed:27983606). The initial compound in the pathway is produced by the reducing polyketide synthase FSL1. FSL1 lacks an active enoyl reductase (ER) domain and biosynthesis of fusarielins relies on the trans-acting enoyl reductase FSL5, before it is released through hydrolysis catalyzed by the thioesterase FSL2 (PubMed:22252016, PubMed:27983606). Fusarielins F, G, and H have a C11=C12 cis double bond and is fully reduced between C10 and C11 and between C12 and C13. FSL3 can be involved in the formation of the C11=C12 cis double bond by moving a hypothetical C10=C11 or C12=C13 trans double bond to form prefusarielin (PubMed:27983606). Prefusarielin is oxygenated at C15 and C16 by the cytochrome P450 monooxygenase FSL4, resulting in fusarielin F, which subsequently is epoxidized into fusarielin G by the same enzyme (PubMed:27983606). The final step in the pathway is a reduction of the carboxylic acid moiety to yield fusarielin H via a still undetermined mechanism (PubMed:27983606).
  Evidence for the pathway: experimental (PMID:27983606)
Member: Nonribosomal peptide synthetase 4, gene NRPS4, UniProt I1RF49, EC 6.3.2.-
  D-allo-threonine + D-leucine + D-alanine + L-proline + 2 L-leucine + A => fusahexin + AH2 + 6 H2O [RHEA:72047] PMID:34292732
  Evidence for the pathway: experimental (PMID:34292732)
Member: Nonribosomal peptide synthetase 5, gene NRPS5, UniProt I1SAJ7, EC 6.3.2.-
  Function: Nonribosomal peptide synthetase; part of the Fg3_54/C64 gene cluster that mediates the biosynthesis of the octapeptide fusaoctaxin A, a virulence factor that is required for cell-to-cell invasiveness of plant host (PubMed:30804501). The 2 nonribosomal peptide synthetases NRPS9 and NRPS5 form an assembly line which likely utilizes GABA as a starter unit (loaded on the unique module M1 of NRPS9) and sequentially incorporates seven extender units composed of the residues L-Ala, L-allo-Ile, L-Ser, L-Val, L-Ser, L-Leu and L-Leu, respectively (PubMed:30804501, PubMed:31100892). During the process, each of the residues that are tethered on modules M3-M7 of NRPS5 containing an E domain can undergo an epimerization reaction to produce a D-configuration before the transpeptidation reaction occurs (PubMed:30804501, PubMed:31100892). The elongation of the peptidyl chain might be terminated by module M8-mediated L-Leu incorporation, followed by R domain-catalyzed 4 electron reduction to release the resulting octapeptide from the assembly line as an alcohol (PubMed:30804501, PubMed:31100892). Fusaoctaxin A is cleaved by the cluster specific ABC transporter FGM5 to the pentapeptide fusapentaxin A and the tripeptide fusatrixin A (PubMed:31100892). The other enzymes from the cluster, FGM1, FGM2, FGM3 and FGM9 seem not to be involved in the biosynthesis of fusaoctaxin A and their functions have still to be determined (Probable).
  Evidence for the pathway: experimental (PMID:30804501, PMID:31100892)
Member: Nonribosomal peptide synthetase 7, gene NRPS7, UniProt I1RVD9, EC 6.3.2.-
  Function: Nonribosomal peptide synthetase; part of the gene cluster that mediates the biosynthesis of the lipopeptide fusaristatin A (PubMed:25412204). Fusaristatin A consists of a polyketide chain linked to three amino acid residues glutamine (Gln), dehydroalanine (dehydro-Ala), and beta-aminoisobutyric acid (PubMed:25412204). The biosynthesis starts with formation of a linear polyketide chain by the highly reducing polyketide synthase PKS6 (PubMed:25412204). The gene cluster does not contain an acyl-CoA ligase or an acyl-transferase, and it is therefore predicted that the polyketide is transferred directly to the nonribosomal peptide synthetase NRPS7 (Probable). Modules 1-3 from NRPS7 incorporate dehydro-Ala, Gln, and beta-aminoisobutyric acid in the compound, which is released by cyclization (PubMed:25412204). The beta-aminoisobutyric acid units are most likely not freely available to the NRPS, but can be synthesized from thymine, which requires a dehydrogenase, a monooxygenase, and an aminotransferase. The fusaristatin A cluster contains a cytochrome P450 monooxygenase (FGSG_08207) and an aminotransferase (FGSG_17085), which theoretically can perform two of the enzymatic steps (Probable). The enzymes may however also be involved in biosynthesis of dehydroalanine or modification of the polyketide (Probable). The dehydro-Ala residue can be a result of cyclization, where serine is dehydrated (Probable). The last gene of the cluster encodes a protein with an A/B barrel domain found in variable enzymes, which hampers functional prediction (Probable).
  Evidence for the pathway: experimental (PMID:25412204)
Member: Nonribosomal peptide synthetase 9, gene NRPS9, UniProt I1S2J4, EC 6.3.2.-
  Function: Nonribosomal peptide synthetase; part of the Fg3_54/C64 gene cluster that mediates the biosynthesis of the octapeptide fusaoctaxin A, a virulence factor that is required for cell-to-cell invasiveness of plant host (PubMed:30804501). The 2 nonribosomal peptide synthetases NRPS9 and NRPS5 form an assembly line which likely utilizes GABA as a starter unit (loaded on the unique module M1 of NRPS9) and sequentially incorporates seven extender units composed of the residues L-Ala, L-allo-Ile, L-Ser, L-Val, L-Ser, L-Leu and L-Leu, respectively (PubMed:30804501, PubMed:31100892). During the process, each of the residues that are tethered on modules M3-M7 of NRPS5 containing an E domain can undergo an epimerization reaction to produce a D-configuration before the transpeptidation reaction occurs (PubMed:30804501, PubMed:31100892). The elongation of the peptidyl chain might be terminated by module M8-mediated L-Leu incorporation, followed by R domain-catalyzed 4 electron reduction to release the resulting octapeptide from the assembly line as an alcohol (PubMed:30804501, PubMed:31100892). Fusaoctaxin A is cleaved by the cluster specific ABC transporter FGM5 to the pentapeptide fusapentaxin A and the tripeptide fusatrixin A (PubMed:31100892). The other enzymes from the cluster, FGM1, FGM2, FGM3 and FGM9 seem not to be involved in the biosynthesis of fusaoctaxin A and their functions have still to be determined (Probable).
  Evidence for the pathway: experimental (PMID:30804501)
Member: Highly reducing polyketide synthase PKS6, gene PKS6, UniProt I1RVD8, EC 2.3.1.-
  Function: Highly reducing polyketide synthase; part of the gene cluster that mediates the biosynthesis of the lipopeptide fusaristatin A (PubMed:25412204). Fusaristatin A consists of a polyketide chain linked to three amino acid residues glutamine (Gln), dehydroalanine (dehydro-Ala), and beta-aminoisobutyric acid (PubMed:25412204). The biosynthesis starts with formation of a linear polyketide chain by the highly reducing polyketide synthase PKS6 (PubMed:25412204). The gene cluster does not contain an acyl-CoA ligase or an acyl-transferase, and it is therefore predicted that the polyketide is transferred directly to the nonribosomal peptide synthetase NRPS7 (Probable). Modules 1-3 from NRPS7 incorporate dehydro-Ala, Gln, and beta-aminoisobutyric acid in the compound, which is released by cyclization (PubMed:25412204). The beta-aminoisobutyric acid units are most likely not freely available to the NRPS, but can be synthesized from thymine, which requires a dehydrogenase, a monooxygenase, and an aminotransferase. The fusaristatin A cluster contains a cytochrome P450 monooxygenase (FGSG_08207) and an aminotransferase (FGSG_17085), which theoretically can perform two of the enzymatic steps (Probable). The enzymes may however also be involved in biosynthesis of dehydroalanine or modification of the polyketide (Probable). The dehydro-Ala residue can be a result of cyclization, where serine is dehydrated (Probable). The last gene of the cluster encodes a protein with an A/B barrel domain found in variable enzymes, which hampers functional prediction (Probable).
  Evidence for the pathway: experimental (PMID:25412204)

Pathway: Secondary metabolite biosynthesis in Gibberella zeae (strain ATCC MYA-4620 / CBS 123657 / FGSC 9075 / NRRL 31084 / PH-1) (Wheat head blight fungus) (Fusarium graminearum).
